A human gene variant entry

## Variations
- translocation t(11;17)(q23;q21)

## Networks
- Transcription (cancer) (nt06240)
- Acute myeloid leukemia (nt06275)

## Diseases
- Acute myeloid leukemia (H00003)

This variant is PLZF-RARA fusion.
KEGG variant 7704v1, Homo sapiens
Type: 
Gene: ZBTB16  zinc finger and BTB domain-containing protein 16 isoform 1

## References
- Scandura JM et al. Transcription factor fusions in acute leukemia: variations on a theme. Oncogene 21:3422-44 (2002) doi:10.1038/sj.onc.1205315
- Steffen B et al. The molecular pathogenesis of acute myeloid leukemia. Crit Rev Oncol Hematol 56:195-221 (2005) doi:10.1016/j.critrevonc.2004.10.012
- Sainty D et al. A new morphologic classification system for acute promyelocytic leukemia distinguishes cases with underlying PLZF/RARA gene rearrangements. Blood 96:1287-96 (2000)
